Type: protein
Organism: Homo sapiens

Targets:
[this protein] up-regulates NFATC2 (indirect). PMID 23612709
[this protein] up-regulates the activity of MAP2K5 by phosphorylation. PMID 23612709

Regulator: GHR
Identifier: P10912
Protein name: Growth hormone receptor